Schematic diagram illustrating the global view of transcriptional changes in MPTP/p-induced progressive PD mice model
Molecular Regulatory Mechanism and Toxicology of Neurodegenerative Processes in MPTP/Probenecid-Induced Progressive Parkinson’s Disease Mice Model Revealed by Transcriptome. Weiwei Yang, et al. Mol Neurobiol. 2021;58(2):603-616. PMC7843579, F8

Schematic diagram illustrating the global view of transcriptional changes in MPTP/p-induced progressive PD mice model. a KEGG pathway and gene ontology enrichment analysis of differential expression genes during MPTP/p injections revealed three phases: stress response, pre-neurodegenerative and neurodegenerative phases. b Important genes are possibly related to the changes in glia cells and DA neurons in each phase

Automatic matches of the figure's words to Homo sapiens gene names (unchecked): ADM, SERPIND1, EN1, C2, TH, ELN, DRD2, PRKCD, MTOR
